SMO is translocated in primary cilium via a beta-arrestin and KIF3A-dependent mechanism (Human).
GO-CAM causal activity model. Organism: Homo sapiens.
Gene products: ARRB1, GNAI1, KIF3A, SMO

Activities:
1. protein-macromolecule adaptor activity, enabled by ARRB1 [PMID 37209686]
   input: SMO [GO_REF:0000024]; KIF3A [GO_REF:0000024]
   part of: protein localization to non-motile cilium (part of positive regulation of smoothened signaling pathway) [GO_REF:0000024]
   directly positively regulates (+) step 2 (KIF3A microtubule motor activity) [PMID 37209686]
2. microtubule motor activity, enabled by KIF3A [GO_REF:0000024]
   input: SMO [GO_REF:0000024]
   occurs in: non-motile cilium [GO_REF:0000024]
   part of: protein localization to non-motile cilium [GO_REF:0000024]
   directly positively regulates (+) step 3 (SMO G protein-coupled receptor activity) [GO_REF:0000024]
3. G protein-coupled receptor activity, enabled by SMO [PMID 31168089]
   input: GNAI1 [PMID 31168089]
   occurs in: non-motile cilium membrane [PMID 22072986]
   part of: smoothened signaling pathway [PMID 31168089]